Smallpox and Monkeypox Vaccine, Live, Non-replicating Drug Metabolism (SMP0129816)

Organism: Homo sapiens
Category: Metabolite Pathway / Metabolic

Compounds and other labels in the diagram
Amino acids; Protein